# Phosphatidylcholine Biosynthesis PC(9D5/13M5) (SMP0030284, PW031166)

Organism: Homo sapiens
Category: Metabolite Pathway / Metabolic

## Summary
Phosphatidylcholines (PC) are a class of phospholipids that incorporate a phosphocholine headgroup into a diacylglycerol backbone. They are the most abundant phospholipid in eukaryotic cell membranes and has both structural and signalling roles. In eukaryotes, there exist two phosphatidylcholine biosynthesis pathways: the Kennedy pathway and the methylation pathway. The Kennedy pathway begins with the direct phosphorylation of free choline into phosphocholine followed by conversion into CDP-choline and subsequently phosphatidylcholine. It is the major synthesis route in animals. The methylation pathway involves the 3 successive methylations of phosphatidylethanolamine to form phosphatidylcholine. The first reaction of the Kennedy pathway involves the cytosol-localized enzyme choline/ethanolamine kinase catalyzing the conversion of choline into phosphocholine. Second, choline-phosphate cytidylyltransferase, localized to the endoplasmic reticulum membrane, catalyzes the conversion of phosphocholine to CDP-choline. Last, choline/ethanolaminephosphotransferase catalyzes phosphatidylcholine biosynthesis from CDP-choline. It requires either magnesium or manganese ions as cofactors. A parallel Kennedy pathway forms phosphatidylethanolamine from ethanolamine - the only difference being a different enzyme, ethanolamine-phosphate cytidylyltransferase, catalyzing the second step. Phosphatidylethanolamine is also synthesized from phosphatidylserine in the mitochondrial membrane by phosphatidylserine decarboxylase. Phosphatidylethanolamine funnels into the methylation pathway in which phosphatidylethanolamine N-methyltransferase (PEMT) then catalyzes three sequential N-methylation steps to convert phosphatidylethanolamine to phosphatidylcholine. PEMT uses S-adenosyl-L-methionine as a methyl donor.

## Steps
1. Ethanolamine + Adenosine triphosphate => Adenosine diphosphate + Hydrogen Ion + O-Phosphoethanolamine; catalysed by Choline kinase alpha (CHKA); EC 2.7.1.82
2. Cytidine triphosphate + O-Phosphoethanolamine => CDP-Ethanolamine + Pyrophosphate; catalysed by Ethanolamine-phosphate cytidylyltransferase (PCYT2); EC 2.7.7.14
3. CDP-Ethanolamine + DG(9D5/13M5/0:0) => Cytidine monophosphate + PE(9D5/13M5); catalysed by Choline/ethanolaminephosphotransferase 1 (CEPT1)
4. S-Adenosylmethionine + PE(9D5/13M5) => S-Adenosylhomocysteine + PE-NMe(9D5/13M5); catalysed by Phosphatidylethanolamine N-methyltransferase (PEMT)
5. PE-NMe(9D5/13M5) + S-Adenosylmethionine => PE-NMe2(9D5/13M5) + S-Adenosylhomocysteine; catalysed by Phosphatidylethanolamine N-methyltransferase (PEMT); EC 2.1.1.71
6. PE-NMe2(9D5/13M5) + S-Adenosylmethionine => S-Adenosylhomocysteine + PC(9D5/13M5); catalysed by Phosphatidylethanolamine N-methyltransferase (PEMT); EC 2.1.1.71
7. Choline + Adenosine triphosphate => Adenosine diphosphate + Phosphorylcholine; catalysed by Choline kinase alpha (CHKA)
8. Cytidine triphosphate + Phosphorylcholine => CDP-Choline + Pyrophosphate; catalysed by Choline-phosphate cytidylyltransferase A (PCYT1A); EC 2.7.7.15
9. DG(9D5/13M5/0:0) + CDP-Choline => Cytidine monophosphate + PC(9D5/13M5) + Hydrogen Ion; catalysed by Choline/ethanolaminephosphotransferase 1 (CEPT1)
10. PS(9D5/13M5) => Carbon dioxide + PE(9D5/13M5); catalysed by Phosphatidylserine decarboxylase proenzyme (PISD)

## Proteins
Phosphatidylethanolamine N-methyltransferase (PEMT, Q9UBM1); Phosphatidylserine decarboxylase proenzyme (PISD, Q9UG56); Ethanolamine-phosphate cytidylyltransferase (PCYT2, Q99447); Choline/ethanolaminephosphotransferase 1 (CEPT1, Q9Y6K0); Choline kinase alpha (CHKA, P35790); Choline-phosphate cytidylyltransferase A (PCYT1A, P49585)

## Metabolites
Adenosine diphosphate; Adenosine triphosphate; CDP-Choline; CDP-Ethanolamine; Carbon dioxide; Choline; Cytidine monophosphate; Cytidine triphosphate; DG(9D5/13M5/0:0); Ethanolamine; Hydrogen Ion; O-Phosphoethanolamine; PC(9D5/13M5); PE(9D5/13M5); PE-NMe(9D5/13M5); PE-NMe2(9D5/13M5); PS(9D5/13M5); Phosphorylcholine; Pyrophosphate; S-Adenosylhomocysteine; S-Adenosylmethionine

## References
PMID 19915674, PMID 22791820, PMID 10893425, PMID 24387990, PMID 24387991, PMID 7918629, PMID 9083101, PMID 14702039